Pathway: lipoteichoic acid biosynthesis
Organism: Listeria innocua serovar 6a (strain ATCC BAA-680 / CLIP 11262)

Class: Cell wall biogenesis

Member: D-alanine--D-alanyl carrier protein ligase, gene dltA (lin0973), UniProt Q92D47, EC 6.2.1.54
  holo-[D-alanyl-carrier protein] + D-alanine + ATP = D-alanyl-[D-alanyl-carrier protein] + AMP + diphosphate [RHEA:55132]
  Location: Cytoplasm
  Evidence for the pathway: by sequence model
Member: D-alanyl carrier protein, gene dltC (lin0971), UniProt Q92D49
  Location: Cytoplasm
  Function: Carrier protein involved in the D-alanylation of lipoteichoic acid (LTA). The loading of thioester-linked D-alanine onto DltC is catalyzed by D-alanine--D-alanyl carrier protein ligase DltA. The DltC-carried D-alanyl group is further transferred to cell membrane phosphatidylglycerol (PG) by forming an ester bond, probably catalyzed by DltD. D-alanylation of LTA plays an important role in modulating the properties of the cell wall in Gram-positive bacteria, influencing the net charge of the cell wall.
  Evidence for the pathway: by sequence model
